Relations of Homo sapiens cholesteryl ester in Comparative Toxicogenomics Database, through Pathway Commons

cholesteryl ester is produced from 1,2-diacyl-sn-glycero-3-phosphocholine(1+) [PMID 11435418, 11966470].